Reaction: 4-methyl-2-oxopentanoate (MNXM404) + NH4(+) (MNXM729302) + H2O2 (MNXM732620) = O2 (MNXM735438) + D-leucine (MNXM8497) + H2O (WATER)
Mass and charge balanced.

The same reaction in each source database:
- Rhea: D-leucine + O2 + H2O = 4-methyl-2-oxopentanoate + H2O2 + NH4(+)
- SABIO-RK: H2O + O2 + D-Leucine = NH3 + H2O2 + 4-Methyl-2-oxopentanoate

Names: D-amino-acid oxidase
EC numbers: 1.4.3.3 (D-amino-acid oxidase)
Source identifiers: Rhea 78211, SABIO-RK 9718
MetaNetX MNXR133936
